Long Noncoding RNAs in the Regulation of Cellular Immune Response and Inflammatory Diseases
Role of Long Noncoding RNAs in the Regulation of Cellular Immune Response and Inflammatory Diseases. Fen Feng, et al. Cells. 2022 Nov;11(22):3642. PMC9688074, F3

Mechanism of lncRNAs in endothelial cells inflammation. Downregulation of lncRNA H19 inhibits inflammation and apoptosis in HUVECs by targeting miR-let-7/periostin. Knockdown of lncRNA OIP5-AS1 alleviates endothelial cell inflammation via regulating miR-98-5p/TLR4/NF-κB pathway. LncRNA MALAT1 promotes the inflammatory response of endothelial cells via regulating the miR-590/STAT3 axis. Melatonin prevents endothelial cell apoptosis via lncRNA MEG3/miR-223/NLRP3 axis in atherosclerosis.

Possible Homo sapiens genes, matched automatically to the figure's text: MEG3, NLRP3, H19, STAT3
Possible Mus musculus genes, matched automatically to the figure's text: Meg3, Nlrp3, H19, Mir590, Stat3
